EC 1.1.1.295: momilactone-A synthase (BRENDA)
Synonyms: 3beta-hydroxy-9beta-primara-7,15-dien-19,6beta-olide dehydrogenase, AK103462 protein, CpMAS, CYP701A8, momilactone A synthase, momilactone synthase, More, MS1, MS2, Os04g0179200, OsMAS, OsMAS2
KEGG pathways: Biosynthesis of secondary metabolites; Diterpenoid biosynthesis
MetaCyc pathways: momilactone A biosynthesis; oryzalexin A, B, and C biosynthesis

Protein in Oryza sativa: L. cv. Nipponbare [Atawong 2002]; Os04g0179200 (Q7FAE1) (L. cv. Nipponbare) [Shimura 2007]; Os04g0179200 (Q7FAE1), OsMAS2 (Q7FAE2) [Kitaoka 2016]
Substrates and products in Oryza sativa: 3beta-hydroxy-9beta-pimara-7,15-diene-19,6beta-olide + NAD+ -> momilactone A + NADH [Atawong 2002]; 3beta-hydroxy-9beta-pimara-7,15-diene-19,6beta-olide + NADP+ -> momilactone A + NADPH (reaction with NADP+ is 70% of the activity with NAD+) [Atawong 2002]; 2alpha-hydroxy-ent-cassadiene + NAD+ -> ? + NADH + H+ [Kitaoka 2016]; 3beta-hydroxy-9beta-pimara-7,15-diene-19,6beta-olide + NAD+ -> momilactone A + NADH + H+ [Kitaoka 2016]; oryzalexin D + NAD+ -> oryzalexin A + NADH + H+ (product: oxidation of the 7beta-hydroxyl group of oryzalexin D) [Kitaoka 2016]
Cofactors in Oryza sativa: NAD+ [Atawong 2002]; NADP+ (70% of the activity with NAD+) [Atawong 2002]
KM in Oryza sativa: 0.036 mM for 3beta-hydroxy-9beta-pimara-7,15-diene-19,6beta-olide (cofactor: NAD+) [Atawong 2002]; 0.06 mM for oryzalexin A (pH 8.0, 30°C) [Kitaoka 2016]; 0.2 mM for 3beta-hydroxy-9beta-pimara-7,15-diene-19,6beta-olide (pH 8.0, 30°C) [Kitaoka 2016]; 0.9 mM for 3beta-hydroxy-9beta-pimara-7,15-diene-19,6beta-olide (pH 8.0, 30°C) [Kitaoka 2016]
kcat in Oryza sativa: 0.02 s-1 for oryzalexin A (pH 8.0, 30°C) [Kitaoka 2016]; 0.023 s-1 for oryzalexin A (pH 8.0, 30°C) [Kitaoka 2016]; 0.08 s-1 for 3beta-hydroxy-9beta-pimara-7,15-diene-19,6beta-olide (pH 8.0, 30°C) [Kitaoka 2016]; 0.4 s-1 for 3beta-hydroxy-9beta-pimara-7,15-diene-19,6beta-olide (pH 8.0, 30°C) [Kitaoka 2016]
kcat/KM in Oryza sativa: 0.09 mM-1 s-1 for 3beta-hydroxy-9beta-pimara-7,15-diene-19,6beta-olide (pH 8.0, 30°C) [Kitaoka 2016]; 0.3 mM-1 s-1 for oryzalexin A (pH 8.0, 30°C) [Kitaoka 2016]; 0.4 mM-1 s-1 for oryzalexin A (pH 8.0, 30°C) [Kitaoka 2016]; 2 mM-1 s-1 for 3beta-hydroxy-9beta-pimara-7,15-diene-19,6beta-olide (pH 8.0, 30°C) [Kitaoka 2016]
Function in Oryza sativa: physiological function (isoform MS2 more efficiently catalyzes the final oxidation to produce momilactone A than isoform MS1) [Kitaoka 2016]
Localisation in Oryza sativa: soluble [Atawong 2002]
Source tissue in Oryza sativa: husk [Atawong 2002]; cell suspension culture [Shimura 2007]
pH optimum in Oryza sativa: 8 [Atawong 2002]
pH range in Oryza sativa: 6-10 (pH 6.0: about 50% of maximal activity, pH 10.0: about 60% of maximal activity) [Atawong 2002]
Temperature optimum in Oryza sativa: 48 °C [Atawong 2002]
Temperature range in Oryza sativa: 36-72 °C (36°C: about 60% of maximal activity, 72°C: about 60% of maximal activity) [Atawong 2002]
Cloning in Oryza sativa: expression in Escherichia coli [Shimura 2007]
Names used in Oryza sativa: 3beta-hydroxy-9beta-primara-7,15-dien-19,6beta-olide dehydrogenase [Atawong 2002]; AK103462 protein [Shimura 2007]; OsMAS [Shimura 2007]; MS1 [Kitaoka 2016]; MS2 [Kitaoka 2016]; Os04g0179200 [Kitaoka 2016]

Protein in Oryza sativa Japonica Group: OsMAS2 (Q7FAE2) [Dash 2021, Mao 2020]; Os04g0179200 (Q7FAE1) [Kitaoka 2021]
Natural substrates and products in Oryza sativa Japonica Group: 3beta-hydroxy-9beta-pimara-7,15-diene-19,6beta-olide + NAD(P)+ -> momilactone A + NAD(P)H + H+ [Dash 2021, Mao 2020]; 3beta-hydroxy-9beta-pimara-7,15-diene-19,6beta-olide + NADP+ -> momilactone A + NADPH + H+ [Kitaoka 2021]
Substrates and products in Oryza sativa Japonica Group: 3beta-hydroxy-9beta-pimara-7,15-diene-19,6beta-olide + NAD+ -> momilactone A + NADH + H+ [Mao 2020]; besides the 3-hydroxylation of ent-sandaracopimara-814,15-diene and 9beta-pimara-7,15-diene (EC 1.14.14.70 and EC 1.14.14.68, respectively), enzyme CYP701A8 can further react beyond initial production of the C3beta-hydroxy derivative to produce the characteristic C3-oxo group of momilactone A. CYP701A8 can synthesize 3beta,6beta-dihydroxy-syn-pimaradiene and convert syn-pimaradien-19,6beta-olide to momilactone A [Kitaoka 2021]
Cofactors in Oryza sativa Japonica Group: NAD(P)+ [Dash 2021]; NAD(P)H [Dash 2021]; NAD+ [Mao 2020]; NADH [Mao 2020]; cytochrome P450 (the enzyme is a cytochrome P450 monooxygenase) [Kitaoka 2021]; heme [Kitaoka 2021]; NADPH [Kitaoka 2021]
Metals and ions in Oryza sativa Japonica Group: Fe2+ (required, in the cytochrome P450 heme) [Kitaoka 2021]
Function in Oryza sativa Japonica Group: metabolism (early regulation of genes putatively related to nematode damage-associated molecular pattern recognition (e.g. wall-associated receptor kinases), signalling (nucleotide-binding, leucine-rich repeat (NLRs)), pathogenesis-related (PR) genes (PR1, PR10a), defence-related genes (NB-ARC domain-containing genes), as well as a large number of genes involved in secondary metabolites including diterpenoid biosynthesis (CPS2, OsKSL4, OsKSL10, Oscyp71Z2, oryzalexin synthase, and momilactone A synthase) is observed in rice Meloidogyne graminicola-resistant mutant line-9. After the nematode juveniles penetrate the roots of line-9, early recognition of invading nematodes triggers plant immune responses mediated by phytoalexins, and other defence proteins such as PR proteins inhibit nematode growth and reproduction. Mechanisms underlying plant-nematode resistance in rice, overview. Momilactone A is one of several phytoalexins also such as oryzalexin D, oryzalexin E, and phytocassane being part of the secondary metabolite biosynthesis pathways activated in defense. The enzyme is involved in diterpenoid biosynthesis) [Dash 2021]; evolution (molecular architecture of the momilactone biosynthetic genes and evolutionary relationships with other momilactone-producing plants. Both cultivated and wild grass species of Oryza and Echinochloa crus-galli (barnyard grass) produce momilactones using a biosynthetic gene cluster (BGC) in their genomes. The bryophyte Calohypnum plumiforme (formerly Hypnum plumaeforme) also produces momilactones, and the bifunctional diterpene cyclase gene CpDTC1/HpDTC1, which is responsible for the production of the diterpene framework. While the gene cluster in Calohypnum plumiforme is functionally similar to that in rice and barnyard grass, it is likely a product of convergent evolution. Echinochloa crus-galli (barnyard grass) has been shown to possess one copy of the momilactone gene cluster in its genome. Thus, all of the momilactone-producing higher plants reported thus far appear to have a family-conserved BGC in their genomes. Evolution of momilactone gene clusters in plants, overview) [Mao 2020]; evolution (interdependent evolution of biosynthetic gene clusters for momilactone production in rice. Plants are limited to vertical gene transmission, implying that their biosynthetic gene clusters (BGCs) may exhibit distinct inheritance patterns. Rice (Oryza sativa) contains two unlinked BGCs involved in diterpenoid phytoalexin metabolism, with one clearly required for momilactone biosynthesis, while the other is associated with production of phytocassanes, interdependent evolution of these two BGCs, highlighting the distinct nature of BGC assembly in plants. CYP701A8 belongs to the c4BGC gene cluster. Expression of all the genes from the momilactone c4BGC and several from the c2BGC, including all those from the CYP76M subfamily, as well as CYP701A8 and the closely related CYP701A9, are examined) [Kitaoka 2021]
Function in Oryza sativa Japonica Group: metabolism (the enzyme is involved in momilactone A biosynthesis, proposed momilactone A biosynthetic pathway, overview) [Kitaoka 2021]
Expression in Oryza sativa Japonica Group: early regulation of genes putatively related to rice root-knot nematode (RRKN) Meloidogyne graminicola damage-associated molecular pattern recognition (e.g. wall-associated receptor kinases), signalling (nucleotide-binding, leucine-rich repeat (NLRs)), pathogenesis-related (PR) genes (PR1, PR10a), defence-related genes (NB-ARC domain-containing genes), as well as a large number of genes involved in secondary metabolites including diterpenoid biosynthesis (CPS2, OsKSL4, OsKSL10, Oscyp71Z2, oryzalexin synthase, and momilactone A synthase) is observed in rice Meloidogyne graminicola-resistant mutant line-9. After the nematode juveniles penetrate the roots of line-9, early recognition of invading nematodes triggers plant immune responses mediated by phytoalexins, and other defence proteins such as PR proteins inhibit nematode growth and reproduction. Mechanisms underlying plant-nematode resistance in rice, overview [Dash 2021]; up-regulated (the enzyme is induced by CuCl2) [Kitaoka 2021]
Source tissue in Oryza sativa Japonica Group: leaf [Kitaoka 2021]
Names used in Oryza sativa Japonica Group: momilactone A synthase [Dash 2021, Mao 2020]; OsMAS2 [Dash 2021, Mao 2020]; CYP701A8 [Kitaoka 2021]; momilactone synthase [Kitaoka 2021]; cf. EC 1.14.14.68 and EC 1.14.14.70 [Kitaoka 2021]

Protein in Calohypnum plumiforme: A0A6F8PFR7 (Hypnum plumaeforme) [Mao 2020]
Natural substrates and products in Calohypnum plumiforme: 3beta-hydroxy-9beta-pimara-7,15-diene-19,6beta-olide + NAD(P)+ -> momilactone A + NAD(P)H + H+ [Mao 2020]
Substrates and products in Calohypnum plumiforme: 3beta-hydroxy-9beta-pimara-7,15-diene-19,6beta-olide + NAD+ -> momilactone A + NADH + H+ [Mao 2020]; identity of the momilactone A reaction product is validated by GC-MS analysis [Mao 2020]
Cofactors in Calohypnum plumiforme: NAD+ [Mao 2020]; NADH [Mao 2020]
Function in Calohypnum plumiforme: evolution (molecular architecture of the momilactone biosynthetic genes in the moss genome and their evolutionary relationships with other momilactone-producing plants. Both cultivated and wild grass species of Oryza and Echinochloa crus-galli (barnyard grass) produce momilactones using a biosynthetic gene cluster (BGC) in their genomes. The bryophyte Calohypnum plumiforme (formerly Hypnum plumaeforme) also produces momilactones, and the bifunctional diterpene cyclase gene CpDTC1/HpDTC1, which is responsible for the production of the diterpene framework. While the gene cluster in Calohypnum plumiforme is functionally similar to that in rice and barnyard grass, it is likely a product of convergent evolution. Echinochloa crus-galli (barnyard grass) has been shown to possess one copy of the momilactone gene cluster in its genome. Thus, all of the momilactone-producing higher plants reported thus far appear to have a family-conserved BGC in their genomes. Evolution of momilactone gene clusters in plants, overview) [Mao 2020]
Expression in Calohypnum plumiforme: up-regulated (the CpDTC1/HpDTC1 gene and the dehydrogenase momilactone A synthase gene is tandemly arranged and inductively transcribed following stress exposure) [Mao 2020]
Variants in Calohypnum plumiforme: successful momilactone biosynthetic pathway reconstitution in Nicotiana benthamiana expressing the biosynthetic gene cluster (BGC), transient coexpression of CpMAS with CpDTC1/HpDTC1, CpCYP970A14, and CpCYP964A1 genes encoding diterpene cyclase 1, pimaradiene oxidase 1, and pimaradiene oxidase 2, respectively. The potential enzymatic activity of momilactone A synthesis from 3OH-syn-pimaradienolide exists endogenously in Nicotiana benthamiana leaves, based on in vitro assays with crude protein and in planta feeding assays. Eventually, coexpression of CpMAS with other clustered genes increases the production of momilactone A, and in planta conversion of 3OH-syn-pimaradienolide to momilactone A is apparently enhanced by CpMAS expression in Nicotiana benthamiana as compared to that in the vector control plant [Mao 2020]
Cloning in Calohypnum plumiforme: gene CpMAS, DNA and amino acid sequence determination and analysis, sequence comparisons and phylogenetic analysis, the CpDTC1/HpDTC1 gene and the dehydrogenase momilactone A synthase gene is tandemly arranged and inductively transcribed following stress exposure, recombinant expression of His-tagged CpMAS enzyme in Escherichia coli. Transient coexpression of CpMAS with CpDTC1/HpDTC1, CpCYP970A14, and CpCYP964A1 genes encoding diterpene cyclase 1, pimaradiene oxidase 1, and pimaradiene oxidase 2, respectively in Nicotiana benthamiana [Mao 2020]
Purification in Calohypnum plumiforme: recombinant His-tagged CpMAS enzyme from Escherichia coli by nickel affinity chromatography [Mao 2020]
Names used in Calohypnum plumiforme: CpMAS [Mao 2020]; momilactone A synthase [Mao 2020]

Protein in Echinochloa crus-galli: studied in [Mao 2020]
Natural substrates and products in Echinochloa crus-galli: 3beta-hydroxy-9beta-pimara-7,15-diene-19,6beta-olide + NAD(P)+ -> momilactone A + NAD(P)H + H+ [Mao 2020]
Substrates and products in Echinochloa crus-galli: 3beta-hydroxy-9beta-pimara-7,15-diene-19,6beta-olide + NAD+ -> momilactone A + NADH + H+ [Mao 2020]
Cofactors in Echinochloa crus-galli: NAD+ [Mao 2020]; NADH [Mao 2020]
Function in Echinochloa crus-galli: evolution (molecular architecture of the momilactone biosynthetic genes and evolutionary relationships with other momilactone-producing plants. Both cultivated and wild grass species of Oryza and Echinochloa crus-galli (barnyard grass) produce momilactones using a biosynthetic gene cluster (BGC) in their genomes. The bryophyte Calohypnum plumiforme (formerly Hypnum plumaeforme) also produces momilactones, and the bifunctional diterpene cyclase gene CpDTC1/HpDTC1, which is responsible for the production of the diterpene framework. While the gene cluster in Calohypnum plumiforme is functionally similar to that in rice and barnyard grass, it is likely a product of convergent evolution. Echinochloa crus-galli (barnyard grass) has been shown to possess one copy of the momilactone gene cluster in its genome. Thus, all of the momilactone-producing higher plants reported thus far appear to have a family-conserved BGC in their genomes. Evolution of momilactone gene clusters in plants, overview) [Mao 2020]
Names used in Echinochloa crus-galli: momilactone A synthase [Mao 2020]

References:
[Atawong 2002] Atawong, A.; Hasegawa, M.; Kodama, O. Biosynthesis of rice phytoalexin: enzymatic conversion of 3beta-hydroxy-9beta-pimara-7,15-dien-19,6beta-olide to momilactone A (2002), Biosci. Biotechnol. Biochem., 66, 566-570.
[Shimura 2007] Shimura, K.; Okada, A.; Okada, K.; Jikumaru, Y.; Ko, K.W.; Toyomasu, T.; Sassa, T.; Hasegawa, M.; Kodama, O.; Shibuya, N.; Koga, J.; Nojiri, H.; Yamane, H. Identification of a biosynthetic gene cluster in rice for momilactones (2007), J. Biol. Chem., 282, 34013-34018.
[Kitaoka 2016] Kitaoka, N.; Wu, Y.; Zi, J.; Peters, R.J. Investigating inducible short-chain alcohol dehydrogenases/reductases clarifies rice oryzalexin biosynthesis (2016), Plant J., 88, 271-279.
[Dash 2021] Dash, M.; Somvanshi, V.S.; Budhwar, R.; Godwin, J.; Shukla, R.N.; Rao, U. A rice root-knot nematode Meloidogyne graminicola-resistant mutant rice line shows early expression of plant-defence genes (2021), Planta, 253, 108 .
[Mao 2020] Mao, L.; Kawaide, H.; Higuchi, T.; Chen, M.; Miyamoto, K.; Hirata, Y.; Kimura, H.; Miyazaki, S.; Teruya, M.; Fujiwara, K.; Tomita, K.; Yamane, H.; Hayashi, K.I.; Nojiri, H.; Jia, L.; Qiu, J.; Ye, C.; Timko, M.P.; Fan, L.; Okada, K. Genomic evidence for convergent evolution of gene clusters for momilactone biosynthesis in land plants (2020), Proc. Natl. Acad. Sci. USA, 117, 12472-12480 .
[Kitaoka 2021] Kitaoka, N.; Zhang, J.; Oyagbenro, R.K.; Brown, B.; Wu, Y.; Yang, B.; Li, Z.; Peters, R.J. Interdependent evolution of biosynthetic gene clusters for momilactone production in rice (2021), Plant Cell, 33, 290-305.